iMM1415: genome-scale metabolic model of Mus musculus
A model in the BiGG Models knowledgebase.

The model has 3726 reactions, 2775 metabolites and 1375 genes. Metabolites by compartment: cytosol 995, extracellular space 417, mitochondria 395, golgi apparatus 281, endoplasmic reticulum 232, lysosome 217, peroxisome/glyoxysome 143, nucleus 95.

Subsystems (reactions, genes):
- Transport, Extracellular: 516, 167
- Extracellular exchange: 415, 0
- Transport, Mitochondrial: 190, 30
- Nucleotides: 164, 102
- Carnitine shuttle: 111, 6
- N-Glycan Biosynthesis: 108, 36
- Transport, Endoplasmic Reticular: 102, 5
- Transport, Peroxisomal: 80, 1
- Sphingolipid Metabolism: 79, 39
- Transport, Golgi Apparatus: 78, 12
- Keratan sulfate degradation: 75, 11
- Transport, Lysosomal: 72, 25
- Inositol Phosphate Metabolism: 64, 59
- Transport, Nuclear: 62, 0
- Keratan sulfate biosynthesis: 59, 21
- R Group Synthesis: 50, 0
- Folate Metabolism: 50, 13
- Glycerophospholipid Metabolism: 47, 47
- Tyrosine metabolism: 45, 32
- Chondroitin / heparan sulfate biosynthesis: 45, 43
- Chondroitin sulfate degradation: 44, 10
- Cholesterol Metabolism: 43, 27
- Tryptophan metabolism: 42, 43
- Steroid Metabolism: 42, 27
- Fatty Acid Metabolism: 42, 18
- Bile Acid Biosynthesis: 41, 16
- Fatty acid activation: 37, 9
- Glycosylphosphatidylinositol (GPI)-anchor biosynthesis: 36, 23
- Intracellular demand: 35, 0
- Arginine and Proline Metabolism: 33, 33
- Vitamin A Metabolism: 32, 12
- Blood Group Biosynthesis: 31, 8
- Valine, Leucine, and Isoleucine Metabolism: 30, 28
- Glycine, Serine, and Threonine Metabolism: 30, 25
- Glycolysis/Gluconeogenesis: 29, 65
- Fatty acid oxidation: 29, 5
- Pyruvate Metabolism: 27, 32
- Heparan sulfate degradation: 27, 6
- Urea cycle/amino group metabolism: 25, 20
- Eicosanoid Metabolism: 25, 24
- Fatty acid elongation: 25, 5
- Aminosugar Metabolism: 24, 22
- NAD Metabolism: 23, 15
- Lysine Metabolism: 22, 31
- Starch and Sucrose Metabolism: 21, 25
- Cysteine Metabolism: 19, 9
- Fatty acid oxidation, peroxisome: 19, 6
- Pyrimidine Catabolism: 18, 13
- Pentose Phosphate Pathway: 18, 15
- Citric Acid Cycle: 17, 26
- N-Glycan Degradation: 16, 15
- Fructose and Mannose Metabolism: 16, 29
- Ubiquinone Biosynthesis: 14, 4
- Vitamin D: 14, 3
- Glyoxylate and Dicarboxylate Metabolism: 14, 29
- O-Glycan Biosynthesis: 13, 7
- Triacylglycerol Synthesis: 13, 24
- Ascorbate and Aldarate Metabolism: 13, 13
- Pentose and Glucuronate Interconversions: 12, 5
- Selenoamino acid metabolism: 12, 17
- Alanine and Aspartate Metabolism: 12, 13
- Biotin Metabolism: 12, 2
- Miscellaneous: 12, 18
- Galactose metabolism: 12, 20
- CYP Metabolism: 12, 10
- beta-Alanine metabolism: 11, 20
- Glutathione Metabolism: 11, 16
- Histidine Metabolism: 11, 22
- Propanoate Metabolism: 10, 11
- Heme Biosynthesis: 10, 8
- Glutamate metabolism: 10, 13
- Purine Catabolism: 10, 4
- IMP Biosynthesis: 10, 6
- Nucleic acid degradation: 9, 1
- Tetrahydrobiopterin: 9, 5
- Vitamin B6 Metabolism: 9, 4
- Phenylalanine metabolism: 9, 13
- Pyrimidine Biosynthesis: 8, 6
- C5-Branched dibasic acid metabolism: 8, 3
- Reactions with no subsystem: 8, 0
- Taurine and hypotaurine metabolism: 7, 5
- Limonene and pinene degradation: 6, 13
- ROS Detoxification: 6, 4
- CoA Biosynthesis: 6, 7
- Thiamine Metabolism: 6, 2
- Methionine Metabolism: 5, 11
- Oxidative Phosphorylation: 5, 72
- Alkaloid biosynthesis II: 5, 5
- Nucleotide Sugar Metabolism: 5, 2
- Hyaluronan Metabolism: 5, 6
- CoA Catabolism: 4, 4
- Intracellular source/sink: 3, 0
- Butanoate Metabolism: 3, 9
- Riboflavin Metabolism: 3, 3
- Salvage Pathway: 3, 2
- D-alanine metabolism: 3, 3
- Biomass and maintenance functions: 2, 0
- Heme Degradation: 2, 4
- Vitamin B12 Metabolism: 2, 1
- D-arg and D-orn metabolism: 2, 1
- Others: 2, 0
- Exchange and demand reactions: 1, 0
- Tyr, Phe, Trp Biosynthesis: 1, 1
- Stilbene, coumarine and lignin biosynthesis: 1, 1

Biomass reaction Biomass mm 1 no glygln: 0.6 L-Alanine + 0.033 AMP C10H12N5O7P + 0.377 L-Arginine + 0.2881 L-Asparagine + 0.359 L-Aspartate + 43.153 ATP C10H12N5O13P3 + 0.018 Chsterol c + 0.003 Cardiolipin (homo sapiens) + 0.0551 CMP C9H12N3O8P + 0.145 L-Cysteine + 0.0148 DAMP C10H12N5O6P + 0.0099 DCMP C9H12N3O7P + 0.0099 DGMP C10H12N5O7P + 0.0148 DTMP C10H13N2O8P + 0.322 L-Glutamine + 0.386 L-Glutamate + 0.538 Glycine + 0.0624 GMP C10H12N5O8P + 43.153 H2O + 0.143 L-Histidine + 0.324 L-Isoleucine + 0.564 L-Leucine + 0.57 L-Lysine + 0.138 L-Methionine + 0.01 Phosphatidylinositol (homo sapiens) + 0.069 Phosphatidylcholine (homo sapiens) + 0.026 Phosphatidylethanolamine (homo sapiens) + 0.001 Phosphatidylglycerol (homo sapiens) + 0.219 L-Phenylalanine + 0.313 L-Proline + 0.003 Phosphatidylserine (homo sapiens) + 0.43 L-Serine + 0.008 Sphingomyelin (homo sapiens) + 0.386 L-Threonine + 0.044 L-Tryptophan + 0.182 L-Tyrosine + 0.033 UMP C9H11N2O9P + 0.416 L-Valine => 43.153 ADP C10H12N5O10P2 + 43.153 H+ + 43.153 Phosphate